Pathway figure: Understanding cancer: from the gene to the organism
Paper: Understanding cancer: from the gene to the organism. Iain Hagan, et al. EMBO Rep. 2002 May 15;3(5):415-419. PMC1084113, F3
Possible Homo sapiens genes, matched automatically to the figure's text: CDKN2A, RAF1, MAPK1, MAPK3, MAP2K2, CCND1, MAP2K1, BRAF

Caption: Fig. 3. Novel insights into Ras signalling arising from mouse models. The expression of K-Ras at physiological levels is sufficient to induce adenomas in the lung. In contrast, high levels lead to senescence in MEFs. B-Raf, rather than Raf-1, links K-Ras with ERK activation. One target of the Ras–ERK pathway is the cyclin D1 gene that promotes proliferation.
